Benzoate (cpd00153) in ModelSEED biochemistry

formula C7H5O2, charge -1, mass 121.0; SMILES O=C([O-])c1ccccc1; InChIKey WPYMKLBDIGXBTP-UHFFFAOYSA-M

Synonyms: Aromatic acid; Aromatic carboxylic acid; Benzenecarboxylate; Benzenecarboxylic acid; Benzeneformate; Benzenemethanoate; Benzoic acid; Dracylic acid

KEGG C00180, C00539; MetaCyc BENZOATE; ChEBI 16150; BiGG bz

Formed in:
- H2O + NAD + Benzaldehyde => NADH + 2 H+ + Benzoate (rxn01032, EC 1.2.1.28, 1.2.1.29)
- H2O + NADP + Benzaldehyde => NADPH + 2 H+ + Benzoate (rxn01033, EC 1.2.1.7)
- H2O + Benzoyl phosphate => Phosphate + H+ + Benzoate (rxn01034, EC 3.6.1.7)
- H2O + 5'-Benzoylphosphoadenosine => AMP + 2 H+ + Benzoate (rxn01036, EC 3.6.1.20)
- H2O + Hippurate <=> Glycine + Benzoate (rxn01037, EC 3.5.1.32)
- H2O + Benzoylagmatine <=> Agmatine + Benzoate (rxn01038, EC 3.5.1.40)
- 2 H2O + NAD + (E)-Cinnamate => NADH + Acetate + 2 H+ + Benzoate (rxn01039)
- H2O + 2,6-Dioxo-6-phenylhexa-3-enoate => H+ + Benzoate + Oxopent-4-enoate (rxn01898, EC 3.7.1.8)
- H2O + Benzamide => NH3 + Benzoate (rxn03869, EC 3.5.1.4)
- 2 H2O + Cyanobenzene => NH3 + Benzoate (rxn03870, EC 3.5.5.1)
- Cocaine => Benzoate + 1-Methylpyrrolinium (rxn04558)
- H2O + Cocaine => H+ + Benzoate + Methyl ecgonine (rxn04559, EC 3.1.1.1, 3.1.1.84)
- H2O + Terephthalate => Benzoate + H2CO3 (rxn07626)
- H+ [outside] + Benzoate [outside] <=> H+ [inside] + Benzoate [inside] (rxn12435)
- Benzoate [inside] <=> Benzoate [outside] (rxn12436)
- CO2 + Pyruvophenone => Pyruvate + Benzoate (rxn15955)
- H2O + 2,6-Dioxo-6-phenylhexa-3-enoate => H+ + Benzoate + 2-keto-4-pentenoate (rxn18912, EC 3.7.1.8)
- H2O + Benzyl benzoate => H+ + Benzoate + Phenylcarbinol (rxn21595)
- H2O + Benzoyl-CoA => CoA + H+ + Benzoate (rxn23759)
- S-Adenosyl-homocysteine + methylbenzoate => S-Adenosyl-L-methionine + Benzoate (rxn24198, EC 2.1.1.273)
- Benzoyl-CoA => CoA + Benzoate (rxn30800)
- O2 + Benzaldehyde => H2O2 + Benzoate (rxn30942)
- H2O + NADP + Heptanal => NADPH + 10 H+ + Benzoate (rxn38035, EC 1.2.1.5)
- H2O + NAD + Heptanal => NADH + 10 H+ + Benzoate (rxn38036, EC 1.2.1.5)
- H2O + O2 + Benzaldehyde => H2O2 + H+ + Benzoate (rxn39300)
- NADP + PPi + AMP + Benzaldehyde <=> ATP + NADPH + H+ + Benzoate (rxn39301, EC 1.2.1.30)
- H2O + 2,6-Dioxo-6-phenylhexa-3-enoate => H+ + Benzoate + (2Z)-2-hydroxypenta-2,4-dienoate (rxn41777)
- H2O + 2-hydroxy-6-oxo-6-phenyl-2,4-hexadienoate => H+ + Benzoate + Oxopent-4-enoate (rxn49122)
- PPi + 5'-Benzoylphosphoadenosine => ATP + H+ + Benzoate (rxn56788)
- H2O + Benzaldehyde + 2 Oxidized-ferredoxins <=> 3 H+ + Benzoate + 2 Reduced-ferredoxins (rxn58188)
Consumed in:
- NADH + O2 + Benzoate => NAD + CO2 + Catechol (rxn00590, EC 1.14.12.10)
- NADPH + O2 + H+ + Benzoate => H2O + NADP + 4-Hydroxybenzoate (rxn00959, EC 1.14.13.12)
- ATP + CoA + Benzoate <=> PPi + AMP + Benzoyl-CoA (rxn01035, EC 6.2.1.25)
- Benzoate => 3-Hydroxybenzoate (rxn01040)
- NADH + O2 + H+ + Benzoate => NAD + cis-1,2-dihydroxybenzoate (rxn03897, EC 1.14.12.10)
- NADPH + O2 + H+ + Benzoate => NADP + cis-1,2-dihydroxybenzoate (rxn03898, EC 1.14.12.10)
- NADH + O2 + H+ + Benzoate => NAD + 1,2-Dihydroxycyclohexa-3,5-diene-1-carboxylate (rxn04969, EC 1.14.12.10)
- NADPH + O2 + H+ + Benzoate => H2O + NADP + SALC (rxn14134, EC 1.14.13.-)
- ATP + L-Glutamate + Benzoate <=> PPi + AMP + H+ + BA-Glu (rxn21193, EC 6.3.-.-)
- Benzoate + UDP-GLUCOSE <=> UDP + benzenecarboxylic acid beta-D-glucose ester (rxn22030, EC 2.4.1.-)
- NADPH + O2 + H+ + Benzoate => NADP + 6-hydroxy-2-cyclohexen-one-carboxylate (rxn22716, EC 1.14.13.-)
- NADPH + O2 + Benzoate => NADP + SALC (rxn30801)
- UDP-glucose + Benzoate <=> UDP + benzenecarboxylic acid beta-D-glucose ester (rxn37088, EC 2.4.1.-)
- O2 + Benzoate + Reduced flavin <=> H2O + H+ + 4-Hydroxybenzoate + Flavin (rxn45973, EC 1.14.14.92)
- O2 + Benzoate + reduced [NADPH--hemoprotein reductase] <=> H2O + H+ + 4-Hydroxybenzoate + oxidized [NADPH--hemoprotein reductase] (rxn49181)
- 2 ATP + L-Phenylalanine + 3 H+ + Benzoate + 2 Donor-H2 <=> 2 PPi + 2 AMP + 2 Sulfur-Acceptors + N-benzoyl-L-phenylalaninol (rxn54667)
- 2 ATP + L-Phenylalanine + Benzoate + N-benzoyl-L-phenylalaninol <=> 2 PPi + 2 AMP + H+ + asperphenamate (rxn55150)
- H+ + Benzoate => CO2 + Benzene (rxn58815)
- O2 + Benzoate + Reduced flavin <=> H2O + H+ + SALC + Flavin (rxn59898)